Relations of Homo sapiens alpha-Neu5NAc-(2->8)-alpha-Neu5NAc-(2->3)-beta-D-Gal-(1->4)-beta-D-Glc-(1<->1')-Cer in Recon X, through Pathway Commons
The pairs below are inferred automatically from reactions and complexes. Any citations are for those, not for the pair itself.

alpha-Neu5NAc-(2->8)-alpha-Neu5NAc-(2->3)-beta-D-Gal-(1->4)-beta-D-Glc-(1<->1')-Cer is produced from CMP-N-acetyl-beta-neuraminate(2-) [PMID 9199191]; alpha-N-acetylneuraminosyl-(2->3)-beta-D-galactosyl-(1->4)-beta-D-glucosyl-(1<->1')-N-acylsphingosine(1-) [PMID 9199191].
alpha-Neu5NAc-(2->8)-alpha-Neu5NAc-(2->3)-beta-D-Gal-(1->4)-beta-D-Glc-(1<->1')-Cer is used to produce 9-O-Ac-alpha-Neu5Ac-(2->8)-alpha-Neu5Ac-(2->3)-beta-D-Gal-(1->4)-beta-D-Glc-(1<->1')-Cer; N-acetylneuraminyl-(2->8)-N-acetylneuraminyl-(2->8)-N-acetylneuraminyl-(2->3)-beta-D-galactosyl-(1->4)-beta-D-glucosyl-(1<->1')-N-acylsphingosine [PMID 9199191]; UDP(3-) [PMID 1601877, 7890749, 11018043, 23746551, 29802621]; beta-D-GalNAc-(1->4)-[alpha-Neu5Ac-(2->8)-alpha-Neu5Ac-(2->3)]-beta-D-Gal-(1->4)-beta-D-Glc-(1<->1')-Cer [PMID 1601877, 7890749, 11018043, 23746551, 29802621]; coenzyme A(4-); cytidine 5'-monophosphate(2-) [PMID 9199191].
alpha-Neu5NAc-(2->8)-alpha-Neu5NAc-(2->3)-beta-D-Gal-(1->4)-beta-D-Glc-(1<->1')-Cer reacts with CMP-N-acetyl-beta-neuraminate(2-) [PMID 9199191]; UDP-N-acetyl-D-galactosamine(2-) [PMID 1601877, 7890749, 11018043, 23746551, 29802621]; acetyl-CoA(4-).